Reaction: Linoleoyl-ACP (n-C18 2ACP) + sn-glycerol 3-phosphate = 1-octadec-9-12-dienoyl-sn-glycerol 3-phosphate + acyl carrier protein
Not balanced or not checked.
Compounds:
- Linoleoyl-ACP (n-C18 2ACP) (MNXM146580; biggM:octe_9_12_ACP)
- sn-glycerol 3-phosphate (MNXM66; chebi:57597), C3H7O6P, charge -2, SMILES O=P([O-])([O-])OC[C@H](O)CO
- 1-octadec-9-12-dienoyl-sn-glycerol 3-phosphate (MNXM147683; biggM:1odec912eg3p)
- acyl carrier protein (named as in the source reaction)

The same reaction in each source database:
- BiGG: Acyl carrier protein + 1-octadec-9-12-dienoyl-sn-glycerol 3-phosphate = Glycerol 3-phosphate + Linoleoyl-ACP (n-C18 2ACP)

Names: Glycerol-3-phosphate acyltransferase (C18 2)

Source identifiers: BiGG G3PAT182_9_12
MetaNetX MNXR99867
